ab074278
Homo sapiens, OmniPath curated lncRNA targets

Targets, direction not stated (1):
- EMP1 (epithelial membrane protein 1): ncRDeathDB; PMID 25165097
